Possible Homo sapiens genes, matched automatically to the figure's text: JUN, LDHA, FOSL1, ACADM, NGFR, PYGB, NIT2, NIT1, DBH, FGFR3, CD200, COQ7, ACLY, RGS4, CRH, ACVR2A, NR3C1, PTGER3, CALCA, RGS3, RGS1, TNFRSF1A, CCL3, CACNA1D, PTGS2, PTGR1, TNF, GABRB3, TNFRSF1B, CDH13, GJA1, LTB4R, CCR5, PANX2, AQP4, GRIA2, GABRD, VIM, TGFB1, ITGB2, NOX4, GAD1, LTA, ACE, GRIA3, GRM1, AGTRAP, CAT, NTS, IL1RN, PTGS1, SLC1A2

Caption: Network representation of microRNA. A: putative target mapped to pathway annotations derived from literature and gene ontology. Key microRNAs at the hypertension onset stage in NTS of miR-135a regulatory network (B) and miR-376a regulatory network (D). Key microRNAs at the prehypertension stage in RVLM of miR-135a regulatory network (C) and miR-376a regulatory network (E). Edges are mapped to correlation data differences of SHR-WKY. Blue, positive; red, negative. Line connections are present if the transcript is a predicted target of a microRNA with line thickness representing relative strength of correlation subtraction (−2, 2).
Paper: MicroRNA network changes in the brain stem underlie the development of hypertension. Danielle DeCicco, et al. Physiol Genomics. 2015 Sep;47(9):388-399. PMC4556940, F8
Pathway figure: Network representation of microRNA
